Organism: Homo sapiens

Complexes listed under this subunit:
[this subunit] x2 [PDB; PDB:7wwb]

Subunit: SLC44A1